Fkbp1b
Organism: Mus musculus
Protein name: Peptidyl-prolyl cis-trans isomerase FKBP1B

Ligands in cell-cell communication lists:
Gpi1: listed by NicheNet v1; predicted
Thbs4 (Thrombospondin-4): listed by NicheNet v1; predicted